Regulon: Rex regulon
Species: Clostridium bolteae ATCC BAA-613
Database: RegPrecise 3
Biological process: Energy metabolism
Effector: NADH
Regulator family: Rex
Regulator locus tag: CLOBOL_04148
Regulog: Rex - Clostridia-3
Regulator type: Transcription factor
Regulation mode: repressor
Size: 17 genes in 11 operons
Method: comparative genomics reconstruction; positions are relative to the first gene's start codon

Regulated operons:
Operon rex
  Site: TTGACATTTTTTTGACGT at -79 (score 4.3)
  rex (CLOBOL_04148): Redox-sensitive transcriptional regulator (AT-rich DNA-binding protein)
Operon asrA-asrB-asrC
  Sites: ATGATAAAAATTTATTAT at -133 (score 4.6); TTGTTATAATAATAACAT at -75 (score 5.4)
  asrA (CLOBOL_00463): anaerobic sulfite reductase, A subunit
  asrB (CLOBOL_00462): anaerobic sulfite reductase subunit B
  asrC (CLOBOL_00461): anaerobic sulfite reductase subunit C
Operon COG1959
  Site: TTGTTACAATTTTAACAA at -33 (score 5.4)
  COG1959 (CLOBOL_02457): Predicted transcriptional regulator, Rrf2 family
Operon pgpB-COG491
  Site: TTGTTAAAATATTAACAG at -81 (score 5.4)
  pgpB (CLOBOL_05166): putative phosphatidylglycerophosphatase B
  COG491 (CLOBOL_05167): Zn-dependent hydrolase
Operon pncB
  Site: TTGTTAAATTTTTATCAT at -141 (score 5.5)
  pncB (CLOBOL_06020): Nicotinate phosphoribosyltransferase (EC 2.4.2.11)
Operon phf1
  Site: TTGATATAATTTTAACAA at -61 (score 5.6)
  phf1 (CLOBOL_05631): [Fe] hydrogenase (EC 1.12.7.2)
Operon fba
  Site: TAGTTAATAAAATAACAA at -37 (score 5.2)
  fba (CLOBOL_02749): Fructose-bisphosphate aldolase class II (EC 4.1.2.13)
Operon ladH
  Site: TTGTTATAATATTAACAA at -92 (score 5.7)
  ladH (CLOBOL_03318): Lactaldehyde reductase (EC 1.1.1.77)
Operon gap-pgk-tpi-pgm
  Site: TTGATTAATATTTAACAA at -54 (score 5.3)
  gap (CLOBOL_05214): NAD-dependent glyceraldehyde-3-phosphate dehydrogenase (EC 1.2.1.12)
  pgk (CLOBOL_05215): Phosphoglycerate kinase (EC 2.7.2.3)
  tpi (CLOBOL_05216): Triosephosphate isomerase (EC 5.3.1.1)
  pgm (CLOBOL_05217): Phosphoglycerate mutase (EC 5.4.2.1)
Operon stpK
  Site: ACGTTAAAAATTTATCAA at -119 (score 5.2)
  stpK (CLOBOL_00811): Mn2+-dependent serine/threonine protein kinase
Operon adhE
  Sites: TTGACATTTTTTTAACGA at -135 (score 4.8); TTGTTAATTAATTATCAA at -93 (score 5.6)
  adhE (CLOBOL_06541): Alcohol dehydrogenase (EC 1.1.1.1), Fe-dependent; Acetaldehyde dehydrogenase (EC 1.2.1.10)
